Text mining of the figure suggests these Homo sapiens genes: NFKB1, IRAK1, NFKBIA, IKBKG, NR2C2, IKBKB, CHUK, TRAF6

Caption: UML communication diagram for the IL-1 stimulated NF-κB signalling pathway. Although portraying temporal interactions as per sequence diagrams (not shown), we believe that these diagrams are more intuitive for non-Computer Science audiences as they are more flexible in relation to the position of system components, thus allowing the positioning of components to approximate to the spatial locations within a Eukaryotic cell. Developed from reviews of [, ].
Paper: Statistical Techniques Complement UML When Developing Domain Models of Complex Dynamical Biosystems. Richard A. Williams, et al. PLoS One. 2016;11(8):e0160834. PMC5003378, Fig 10
Pathway figure: Statistical Techniques Complement UML When Developing Domain Models of Complex Dynamical Biosystems
